MNXR193694: reaction in the MetaNetX namespace

Reaction: UDP-N-acetyl-alpha-D-glucosamine + alpha-D-Glc-(1->2)-beta-D-Glc-(1->3)-alpha-D-GlcNAc-PP-Und = UMP + alpha-D-GlcNAc-(1->P->6)-alpha-D-Glc-(1->2)-beta-D-Glc-(1->3)-alpha-D-GlcNAc-PP-Und + H(+)
Mass and charge balanced.
Compounds:
- UDP-N-acetyl-alpha-D-glucosamine (MNXM1104529; chebi:57705), C17H25N3O17P2, charge -2, SMILES CC(=O)N[C@H]1[C@@H](OP(=O)([O-])OP(=O)([O-])OC[C@H]2O[C@@H](N3C=CC(=O)NC3=O)[C@H](O)[C@@H]2O)O[C@H](CO)[C@@H](O)[C@@H]1O
- alpha-D-Glc-(1->2)-beta-D-Glc-(1->3)-alpha-D-GlcNAc-PP-Und (MNXM1132749; metacycM:CPD-24120), C75H123NO22P2, charge -2, SMILES CC(=O)N[C@H]1[C@@H](OP(=O)([O-])OP(=O)([O-])OC/C=C(/C)CC/C=C(/C)CC/C=C(/C)CC/C=C(/C)CC/C=C(/C)CC/C=C(/C)CC/C=C(/C)CC/C=C(/C)CC/C=C(\C)CC/C=C(\C)CCC=C(C)C)O[C@H](CO)[C@@H](O)[C@@H]1O[C@@H]1O[C@H](CO)[C@@H](O)[C@H](O)[C@H]1O[C@H]1O[C@H](CO)[C@@H](O)[C@H](O)[C@H]1O
- UMP (MNXM1104823; chebi:57865), C9H11N2O9P, charge -2, SMILES O=C1C=CN([C@@H]2O[C@H](COP(=O)([O-])[O-])[C@@H](O)[C@H]2O)C(=O)N1
- alpha-D-GlcNAc-(1->P->6)-alpha-D-Glc-(1->2)-beta-D-Glc-(1->3)-alpha-D-GlcNAc-PP-Und (MNXM1132750; metacycM:CPD-24122), C83H136N2O30P3, charge -3, SMILES CC(=O)N[C@H]1[C@@H](OP(=O)([O-])OC[C@H]2O[C@H](O[C@H]3[C@H](O[C@H]4[C@H](O)[C@@H](CO)O[C@H](OP(=O)([O-])OP(=O)([O-])OC/C=C(/C)CC/C=C(/C)CC/C=C(/C)CC/C=C(/C)CC/C=C(/C)CC/C=C(/C)CC/C=C(/C)CC/C=C(/C)CC/C=C(\C)CC/C=C(\C)CCC=C(C)C)[C@@H]4NC(C)=O)O[C@H](CO)[C@@H](O)[C@@H]3O)[C@H](O)[C@@H](O)[C@@H]2O)O[C@H](CO)[C@@H](O)[C@@H]1O
- H(+) (MNXM1; mnx:PROTON), H, charge 1, SMILES [H+]
EC numbers: 2.4.1

The same reaction in each source database:
- MetaCyc RXN-22145: UDP-N-acetyl-alpha-D-glucosamine + alpha-D-Glc-(1->2)-beta-D-Glc-(1->3)-alpha-D-GlcNAc-PP-Und => UMP + alpha-D-GlcNAc-(1->P->6)-alpha-D-Glc-(1->2)-beta-D-Glc-(1->3)-alpha-D-GlcNAc-PP-Und + H+
